Category: Aggressive Systemic Mastocytosis
Organism: Homo sapiens
Source: DisGeNet, disease

Members (2):
- HMOX1, KIT